FruA-EIIBC-phosphate (cpd16171) in ModelSEED biochemistry

Formed in:
- FruA-EIIA-phosphate + FruA-EIIBC <=> FruA-EIIA + FruA-EIIBC-phosphate (rxn11095)
Consumed in:
- D-Fructose [inside] + FruA-EIIBC-phosphate [outside] <=> D-fructose-1-phosphate [outside] + FruA-EIIBC [outside] (rxn11097)